A KEGG ortholog group

Functional classification:
* KEGG Orthology (KO) > Brite Hierarchies > Protein families: signaling and cellular processes > Cell adhesion molecules
* Cell adhesion molecules > Cadherins > Cadherin related

This ortholog is calsyntenin 1.
KEGG ortholog K22659
Symbol: CLSTN1

Genes in model organisms:
* Homo sapiens (human): CLSTN1
* Mus musculus (house mouse): Clstn1
* Drosophila melanogaster (fruit fly): Cals
* Caenorhabditis elegans (nematode): casy-1
* Rattus norvegicus (rat): Clstn1
* Danio rerio (zebrafish): clstn1

References:
* Araki Y et al. Novel cadherin-related membrane proteins, Alcadeins, enhance the X11-like protein-mediated stabilization of amyloid beta-protein precursor metabolism. J Biol Chem 278:49448-58 (2003) PMID:12972431
